TFEB activity
Parkinson's Disease Map. Organism: Homo sapiens.

Reactions and influences:
1. TFEB {active} [neuron] => TFEB {active} [nucleus] (transport; catalysed by ambroxol [neuron]; PMID 22932698, 23610405, 21617040, 22343943, 24574503, 27299292, 24882217, 25790376, 26968346)
2. TFEB {active} [nucleus] => TF RXRa:PPARa PGC1A:TFEB (RXRA:TFEB {active}:PPARA:PPARGC1A {phosphorylated at T295, active}) [nucleus] (transport; PMID 27299292, 27209302, 26968346)
3. TFEB {active} [nucleus] => TF TFEB (TFEC:TFEB {active}:MITF:TFE3) {active} [nucleus] (transport; PMID 27299292, 27209302, 26968346)
4. TF RXRa:PPARa PGC1A:TFEB (RXRA:TFEB {active}:PPARA:PPARGC1A {phosphorylated at T295, active}) [nucleus] activates TFEB mRNA [nucleus] (PMID 22932698, 27299292, 25750174, 26377470)
5. TF TFEB (TFEC:TFEB {active}:MITF:TFE3) {active} [nucleus] activates lysosomal hydrolases and accessory proteins (CTSD mRNA:NAGLU mRNA:HEXB mRNA:GBA1 mRNA:CTSF mRNA:TPP1 mRNA:GLB1 mRNA:HEXA mRNA:CTSB mRNA:PSAP mRNA:NEU1 mRNA:GLA mRNA) [nucleus] (PMID 21752829, 23610405, 19556463, 21617040, 27209302, 23393155)
6. TF TFEB (TFEC:TFEB {active}:MITF:TFE3) {active} [nucleus] activates IGF2R mRNA [nucleus] (PMID 21752829, 26968346)
7. TF TFEB (TFEC:TFEB {active}:MITF:TFE3) {active} [nucleus] activates TFEB mRNA [nucleus] (PMID 23604321, 19556463, 26968346)
8. TF TFEB (TFEC:TFEB {active}:MITF:TFE3) {active} [nucleus] activates ATF4 mRNA [nucleus] (PMID 27299292)
9. TF TFEB (TFEC:TFEB {active}:MITF:TFE3) {active} [nucleus] activates retromer components (VPS26A mRNA:VPS35 mRNA) [nucleus] (PMID 21752829, 21617040, 27209302, 25790376, 26968346)
10. TF TFEB (TFEC:TFEB {active}:MITF:TFE3) {active} [nucleus] activates PTEN mRNA [nucleus] (PMID 25069841)
11. TF TFEB (TFEC:TFEB {active}:MITF:TFE3) {active} [nucleus] activates autophagy-related genes (PRKAG2 mRNA:ATG9B mRNA:UVRAG mRNA:HIF1A mRNA:SQSTM1 mRNA:RAB7A mRNA:BECN1 mRNA:RRAGC mRNA:WDR45 mRNA:MAP1LC3A mRNA:GABARAP mRNA) [nucleus] (PMID 21752829, 21617040, 27209302, 25790376, 26968346)
12. TF TFEB (TFEC:TFEB {active}:MITF:TFE3) {active} [nucleus] activates V-type ATPase complex (ATP6V1D mRNA:ATP6V0A1 mRNA:ATP6V1B2 mRNA:ATP6V0D2 mRNA:ATP6V1A mRNA:ATP6V0B mRNA:ATP6V0E1 mRNA:ATP6V1C1 mRNA:ATP6V1E1 mRNA:ATP6V1H mRNA:ATP6V0C mRNA:ATP6V1G1 mRNA:ATP6V0D1 mRNA) [nucleus] (PMID 21752829)
13. TF TFEB (TFEC:TFEB {active}:MITF:TFE3) {active} [nucleus] activates lysosomal membrane (MCOLN1 mRNA:LAMP1 mRNA:CLN3 mRNA:SLC36A1 mRNA:CLCN7 mRNA) [nucleus] (PMID 21752829, 19556463, 21617040, 27209302, 26968346)
14. TF TFEB (TFEC:TFEB {active}:MITF:TFE3) {active} [nucleus] activates PPARA mRNA [nucleus] (PMID 27621362)
15. TF TFEB (TFEC:TFEB {active}:MITF:TFE3) {active} [nucleus] activates PPARGC1A mRNA [nucleus] (PMID 23604321, 27299292, 26377470)
16. lysosomal hydrolases and accessory proteins (CTSD mRNA:NAGLU mRNA:HEXB mRNA:GBA1 mRNA:CTSF mRNA:TPP1 mRNA:GLB1 mRNA:HEXA mRNA:CTSB mRNA:PSAP mRNA:NEU1 mRNA:GLA mRNA) [nucleus] activates hydrolase activity [nucleus] (PMID 21752829)
17. lysosomal hydrolases and accessory proteins (CTSD mRNA:NAGLU mRNA:HEXB mRNA:GBA1 mRNA:CTSF mRNA:TPP1 mRNA:GLB1 mRNA:HEXA mRNA:CTSB mRNA:PSAP mRNA:NEU1 mRNA:GLA mRNA) [nucleus] activates lysosomal storage disease [nucleus] (PMID 27081317, 23938739)
18. IGF2R mRNA [nucleus] activates lysosomal biogenesis [nucleus] (PMID 21752829)
19. ATF4 mRNA [nucleus] activates ER stress response [nucleus] (PMID 26813791)
20. retromer components (VPS26A mRNA:VPS35 mRNA) [nucleus] activates autophagy [nucleus] (PMID 21752829)
21. autophagy-related genes (PRKAG2 mRNA:ATG9B mRNA:UVRAG mRNA:HIF1A mRNA:SQSTM1 mRNA:RAB7A mRNA:BECN1 mRNA:RRAGC mRNA:WDR45 mRNA:MAP1LC3A mRNA:GABARAP mRNA) [nucleus] activates autophagy [nucleus] (PMID 21752829)
22. V-type ATPase complex (ATP6V1D mRNA:ATP6V0A1 mRNA:ATP6V1B2 mRNA:ATP6V0D2 mRNA:ATP6V1A mRNA:ATP6V0B mRNA:ATP6V0E1 mRNA:ATP6V1C1 mRNA:ATP6V1E1 mRNA:ATP6V1H mRNA:ATP6V0C mRNA:ATP6V1G1 mRNA:ATP6V0D1 mRNA) [nucleus] activates lysosomal acidification [nucleus] (PMID 21752829)
23. lysosomal membrane (MCOLN1 mRNA:LAMP1 mRNA:CLN3 mRNA:SLC36A1 mRNA:CLCN7 mRNA) [nucleus] activates lysosomal membrane organization [nucleus] (PMID 21752829)
24. lysosomal membrane (MCOLN1 mRNA:LAMP1 mRNA:CLN3 mRNA:SLC36A1 mRNA:CLCN7 mRNA) [nucleus] activates lysosomal storage disease [nucleus] (PMID 27081317, 23938739)
25. PPARA mRNA [nucleus] activates lipid catabolism [nucleus] (PMID 27621362)
26. PRKN [nucleus] may activate TF TFEB (TFEC:TFEB {active}:MITF:TFE3) {active} [nucleus] (PMID 26509433, 27252382)
27. CREB1 [nucleus] activates TF RXRa:PPARa PGC1A:TFEB (RXRA:TFEB {active}:PPARA:PPARGC1A {phosphorylated at T295, active}) [nucleus] (PMID 27621362, 27299292)
28. PINK1 [nucleus] may activate TF TFEB (TFEC:TFEB {active}:MITF:TFE3) {active} [nucleus] (PMID 26509433)
29. NR1H4 [nucleus] inhibits TF RXRa:PPARa PGC1A:TFEB (RXRA:TFEB {active}:PPARA:PPARGC1A {phosphorylated at T295, active}) [nucleus] (PMID 27621362, 25383523, 27299292)
30. PRKCD [nucleus] inhibits ZKSCAN3 [nucleus] (PMID 27617930)
31. ZKSCAN3 [nucleus] inhibits TF TFEB (TFEC:TFEB {active}:MITF:TFE3) {active} [nucleus] (PMID 23434374, 27299292)
32. MIR128-1 [nucleus] inhibits TFEB mRNA [nucleus] (PMID 23610405)
33. MIR128-2 [nucleus] inhibits TFEB mRNA [nucleus] (PMID 23610405)
34. MIR367 [nucleus] inhibits retromer components (VPS26A mRNA:VPS35 mRNA) [nucleus] (PMID 22012620)

Genes: PRKAG2, ATG9B, UVRAG, HIF1A, SQSTM1, RAB7A, BECN1, RRAGC, WDR45, MAP1LC3A, GABARAP, ATP6V1D, ATP6V0A1, ATP6V1B2, ATP6V0D2, ATP6V1A, ATP6V0B, ATP6V0E1, ATP6V1C1, ATP6V1E1, ATP6V1H, ATP6V0C, ATP6V1G1, ATP6V0D1, CTSD, NAGLU, HEXB, GBA1, CTSF, TPP1, GLB1, HEXA, CTSB, PSAP, NEU1, GLA, MCOLN1, LAMP1, CLN3, SLC36A1, CLCN7, RXRA, TFEB, PPARA, PPARGC1A, TFEC, MITF, TFE3, VPS26A, VPS35, PRKN, PTEN, MIR128-2, ATF4, ZKSCAN3, MIR367, CREB1, PINK1, NR1H4, PRKCD, IGF2R, MIR128-1

Small molecules and drugs: ambroxol

Outcomes and processes: lysosomal biogenesis, lipid catabolism, ER stress response, lysosomal storage disease, autophagy, lysosomal membrane organization, lysosomal acidification, hydrolase activity